Regulon: YjiR regulon
Species: Oceanospirillum sp. MED92
Database: RegPrecise 3
Biological process: Metabolite transport
Regulator family: GntR/MocR
Regulator locus tag: MED92_02813
Regulog: YjiR - Oceanospirillales/Alteromonadales
Regulator type: Transcription factor
Size: 1 genes in 1 operons
Method: comparative genomics reconstruction; positions are relative to the first gene's start codon

Regulated operons:
Operon MED92_02808
  Sites: AACAGTA-(22)-CACAGTC-(13)-ATCTGTA-(24)-ATCTGTA at -182 (score 14.2); TACAGAT-(17)-CACAGTC-(13)-ATCTGTA-(24)-ATCTGTA at -177 (score 16.3)
  MED92_02808: hypothetical protein
